Target: KAZN
Organism: Homo sapiens
Identifier: Q674X7
Protein name: Kazrin

Regulation collected from pathway and interaction resources:
1. CTCF (Transcriptional repressor CTCF) regulates transcription of KAZN [PAZAR, ReMap, DoRothEA confidence B; PMID 21795385]
2. E2F4 (Transcription factor E2F4) regulates transcription of KAZN [HTRIdb; PMID 17531812]
3. ESR2 (Estrogen receptor beta) regulates transcription of KAZN [PAZAR; PMID 21235772]
4. GATA2 (Endothelial transcription factor GATA-2) regulates transcription of KAZN [JASPAR, PAZAR, ReMap, DoRothEA confidence B; PMID 21808000]
5. PRDM14 (PR domain zinc finger protein 14) regulates transcription of KAZN [PAZAR, ReMap, DoRothEA confidence B; PMID 20953172]
6. SMARCA4 (SWI/SNF-related matrix-associated actin-dependent regulator of chromatin subfamily A member 4) regulates transcription of KAZN [PAZAR; PMID 19505939]
7. TP53 (Cellular tumor antigen p53) regulates transcription of KAZN [PAZAR, ReMap, DoRothEA confidence B; PMID 21394211]
8. Binding partners, no direction known: COIL [HPRD, SPIKE; PMID 16713569]

Intercellular roles and location: intracellular